Coenzyme A biosynthesis in Clavibacter sepedonicus (Clavibacter michiganensis subsp. sepedonicus)

Class: Cofactor biosynthesis

Sub-pathway: CoA from (R)-pantothenate
Step 1 of 5: Pantothenate kinase, gene coaA (CMS0517), UniProt B0RD37, EC 2.7.1.33
  (R)-pantothenate + ATP = (R)-4'-phosphopantothenate + ADP + H(+) [RHEA:16373]
  Location: Cytoplasm
  Evidence for the pathway: by sequence model
Step 4 of 5: Phosphopantetheine adenylyltransferase, gene coaD (CMS0743), UniProt B0REL6, EC 2.7.7.3
  (R)-4'-phosphopantetheine + ATP + H(+) = 3'-dephospho-CoA + diphosphate [RHEA:19801]
  Cofactors: Mg(2+)
  Location: Cytoplasm
  Function: Reversibly transfers an adenylyl group from ATP to 4'-phosphopantetheine, yielding dephospho-CoA (dPCoA) and pyrophosphate.
  Evidence for the pathway: by sequence model
